Text mining of the figure suggests these Homo sapiens genes: TRIM2, AIM2, CGAS, TRAF2, TRAF6, TRAF5, TBK1, MAVS, IFI16

Caption: The biosynthetic pathway: nucleic acid detection from within the cytosol. (a) The RLRs detect pathogen-derived RNA within the cytosol to induce the production of IFN and proinflammatory cytokines. The TBK1, IKK, and MAVS pathways lead to activation of the transcription factors for the induction of IFN and other cytokine genes. ➊ RIG-I signal transduction is regulated by TRIM25- and RIPLET-mediated ubiquitination and translocation to the site of signaling by 14-3-3ε. ➋ MAVS activity is regulated by polymerization, and signaling from mitochondria results in production of type I and III IFN, whereas peroxisomal signaling induces the production only of type III IFN. (b) cGAS and the ALRs detect pathogen-derived DNA from within the cytosol and nucleus to induce the production of IFN. ➌ In the presence of DNA, the enzyme cGAS converts ATP and GTP to the cyclic dinucleotide cGAMP. ➍ Production of cGAMP induces the activation and trafficking of STING to poorly defined sites of signaling in an ATG9- and VSP34-dependent manner. TBK1 is recruited to this site of signaling to induce the production of type I IFN. ➎ Viral DNA within the nucleus can be detected by IFI16 for the production of type I IFN in a STING-dependent manner. Therefore, the trafficking of this receptor or another factor from the nucleus to the cytosol may regulate IFI16-dependent signaling. (c) The inflammasome-mediated response to DNA within the cytosol. ➏ AIM2 detection of cytosolic DNA activates inflammasome formation, which induces cell death and the maturation of IL-1β. ➐ Secretion of this cytokine requires a noncanonical route that is independent of trafficking through the endoplasmic reticulum and Golgi apparatus. Several possibilities have been proposed for IL-1β release that include routes through lysosomal compartments, multivesicular bodies, or pores created during pyroptotic cell death. (Solid lines indicate signal transduction; dotted lines indicate trafficking events.) (Abbreviations: AIM, absent in melanoma; cGAMP, cyclic di-GMP/AMP; cGAS, cyclic GMP-AMP synthase; IFI, interferon, γ-inducible; IFN, interferon; IKK, IκB kinase; MAVS, mitochondrial antiviral signaling protein; MDA, melanoma differentiation gene; RIG-I, retinoic acid–inducible gene I; STING, stimulator of IFN gene; TBK, TANK-binding kinase; TRAF, TNF receptor–associated factor; TRIM25, tripartite motif-containing 25.)
Paper: Innate Immune Pattern Recognition: A Cell Biological Perspective. Sky W. Brubaker, et al. Annu Rev Immunol. ;33:257-290. PMC5146691, Figure 5
Pathway figure: Biosynthetic pathway: nucleic acid detection from within the cytosol
